A KEGG ortholog group

[Pathways]
* Viral replication (map03240)

[Functional classification]
* KEGG Orthology (KO) > Brite Hierarchies > Viral protein families > Viral proteins
* Viral proteins > dsDNA viruses (phages) > Escherichia phage

Name of this ortholog: Straboviridae sliding clamp loader
KEGG ortholog K18944
Symbol: gp44

[References]
* Zhuang Z et al. An alternative clamp loading pathway via the T4 clamp loader gp44/62-DNA complex. Biochemistry 45:7976-89 (2006) doi:10.1021/bi0601205
